Reaction: Pyrene-1,6-dione = 1,6-Dihydroxypyrene
Not balanced or not checked.

The same reaction in each source database:
- KEGG: 1,6-Dihydroxypyrene <=> Pyrene-1,6-dione
- ModelSEED: 1,6-Dihydroxypyrene = 2 H+ + Pyrene-1,6-dione

Names: R09173

Source identifiers: KEGG R09173, ModelSEED rxn16035
MetaNetX MNXR112610
